Type: synthetic organic

Targets:
1. TRPM4 [TRPM4] (channel blocker; pIC50 6.4; human; PMID 34771564)
2. TRPM4 [TRPM4] (gating inhibitor; pIC50 6.4; human; PMID 29579323)

Ligand: NBA